GPR162
Organism: Homo sapiens
Protein name: Probable G protein-coupled receptor 162

Ligands in cell-cell communication lists:
1. LTF (Lactotransferrin): listed by EMBRACE (via LIANA), LRdb, OmniPath ligrecextra, Ramilowski 2015, iTALK; putative
2. P4HB (Protein disulfide-isomerase): listed by EMBRACE (via LIANA), LRdb, OmniPath ligrecextra, Ramilowski 2015, iTALK; putative
3. TF (Serotransferrin): listed by LRdb, OmniPath ligrecextra, Ramilowski 2015, iTALK; putative